Protein: MAP3K15 (mitogen-activated protein kinase kinase kinase 15)
Species: Homo sapiens
Database: PhosphoSitePlus regulatory sites
Protein type: EC 2.7.11.25; KINASE; Kinase, protein; Protein kinase, STE; Protein kinase, Ser/Thr (non-receptor)
UniProt: Q6ZN16

Modified sites with a known effect (1):
- T808 phosphorylation: GVNPCTEtFTGTLQY | domain Pkinase | function: molecular association, regulation | protein binding: PPP6C (induced) | note: required for interaction | PMID 29539411
